MNXR159711: T06232b

Reaction: H(+) (MNXM1) [side 1] + ADP (MNXM40333) [side 1] + molybdate (MNXM726092) [side 2] + phosphate (MNXM9) [side 1] = ATP (MNXM3) [side 1] + molybdate (MNXM726092) [side 1] + H2O (WATER) [side 1]
Mass and charge balanced. Transport between compartments.

The same reaction in each source database:
- BiGG MOBDabc_rev (T06232b): ADP C10H12N5O10P2 [cytosol] + H+ [cytosol] + Phosphate [cytosol] + Molybdate [extracellular] = ATP C10H12N5O13P3 [cytosol] + H2O H2O [cytosol] + Molybdate [cytosol]
